A KEGG ortholog group

Pathways
* MAPK signaling pathway (map04010)
* Ras signaling pathway (map04014)
* Rap1 signaling pathway (map04015)
* Calcium signaling pathway (map04020)
* PI3K-Akt signaling pathway (map04151)
* Regulation of actin cytoskeleton (map04810)
* Pathways in cancer (map05200)
* Chemical carcinogenesis - receptor activation (map05207)
* Melanoma (map05218)
* Breast cancer (map05224)
* Gastric cancer (map05226)

Diseases
* Kaposi sarcoma (H00041)
* Hypogonadotropic hypogonadism (H00255)
* Multiple synostosis syndrome (H00484)
* Lacrimo-auriculo-dento-digital syndrome (H00642)
* Aplasia of lacrimal and salivary glands (H00677)
* Renal hypodysplasia and aplasia (H00822)
* Metacarpal 4-5 fusion (H01854)
* Trichomegaly (H01905)
* Short-rib thoracic dysplasia (H02157)
* Congenital deafness with inner ear agenesis, microtia, and microdontia (H02286)

Functional classification
* KEGG Orthology (KO) > Brite Hierarchies > Protein families: signaling and cellular processes > Cytokines and neuropeptides
* KEGG Orthology (KO) > Brite Hierarchies > Protein families: signaling and cellular processes > Glycosaminoglycan binding proteins
* Cytokines and neuropeptides > Cytokines > Growth factors (RTK binding)
* Glycosaminoglycan binding proteins > Heparan sulfate / Heparin > Growth factors/receptors

The ortholog described above: fibroblast growth factor
KEGG ortholog K04358
Symbol: FGF

Genes in model organisms
* Homo sapiens (human): FGF1, FGF2, FGF3, FGF4, FGF5, FGF6, FGF7, FGF8, FGF9, FGF10, FGF11, FGF12, FGF13, FGF14, FGF20, FGF21, FGF22, FGF23, FGF18, FGF17, FGF16, FGF19
* Mus musculus (house mouse): Fgf10, Fgf17, Fgf18, Fgf3, Fgf4, Fgf5, Fgf6, Fgf7, Fgf8, Fgf9, Fgf22, Fgf20, Fgf16
* Caenorhabditis elegans (nematode): let-756
* Rattus norvegicus (rat): Fgf4, Fgf22, Fgf3, Fgf6, Fgf10, Fgf9, Fgf7, Fgf8, Fgf17, Fgf18, Fgf16, Fgf5, Fgf20
* Danio rerio (zebrafish): fgf22, fgf9, fgf8a, fgf3, fgf6a, fgf18a, fgf10a, fgf24, fgf17, fgf7, fgf5, fgf6b, fgf18b, fgf20a, fgf20b, fgf4, fgf8b, fgf16, fgf10b

References
* Finch PW et al. Human KGF is FGF-related with properties of a paracrine effector of epithelial cell growth. Science 245:752-5 (1989) PMID:2475908
* Beenken A and Mohammadi M. The FGF family: biology, pathophysiology and therapy. Nat Rev Drug Discov 8:235-53 (2009) doi:10.1038/nrd2792
